H4C16 (Homo sapiens): relations recorded in PhosphoSitePlus

H4C16 has its phosphorylation controlled by PAK2 [PMID 16674116, 16807684, 17494752, 18212344, 18669648, 19690332 and 35 more]; TNK2 [PMID 17360941, 18083107, 19764811, 20068231, 20164059, 20833797 and 16 more]; TRPM6 [PMID 17644761, 28784805, 30270107].